Pathway: Alzheimer disease (part 2 of 2)
KEGG reference pathway map05010

[Orthologs on the map]
NADH-ubiquinone oxidoreductase chain 6 (ND6, K03884) [EC 7.1.1.2]: human MT-ND6
NADH dehydrogenase (ubiquinone) Fe-S protein 1 (NDUFS1, K03934) [EC 7.1.1.2]: human NDUFS1
NADH dehydrogenase (ubiquinone) Fe-S protein 2 (NDUFS2, K03935) [EC 7.1.1.2]: human NDUFS2
NADH dehydrogenase (ubiquinone) Fe-S protein 3 (NDUFS3, K03936) [EC 7.1.1.2]: human NDUFS3
NADH dehydrogenase (ubiquinone) Fe-S protein 4 (NDUFS4, K03937): human NDUFS4
NADH dehydrogenase (ubiquinone) Fe-S protein 5 (NDUFS5, K03938): human NDUFS5
NADH dehydrogenase (ubiquinone) Fe-S protein 6 (NDUFS6, K03939): human NDUFS6
NADH dehydrogenase (ubiquinone) Fe-S protein 7 (NDUFS7, K03940) [EC 7.1.1.2]: human NDUFS7
NADH dehydrogenase (ubiquinone) Fe-S protein 8 (NDUFS8, K03941) [EC 7.1.1.2]: human NDUFS8
NADH dehydrogenase (ubiquinone) flavoprotein 1 (NDUFV1, K03942) [EC 7.1.1.2]: human NDUFV1
NADH dehydrogenase (ubiquinone) flavoprotein 2 (NDUFV2, K03943) [EC 7.1.1.2]: human NDUFV2
NADH dehydrogenase (ubiquinone) flavoprotein 3 (NDUFV3, K03944): human NDUFV3
NADH dehydrogenase (ubiquinone) 1 alpha subcomplex subunit 1 (NDUFA1, K03945): human NDUFA1
NADH dehydrogenase (ubiquinone) 1 alpha subcomplex subunit 2 (NDUFA2, K03946): human NDUFA2
NADH dehydrogenase (ubiquinone) 1 alpha subcomplex subunit 3 (NDUFA3, K03947): human NDUFA3
NADH dehydrogenase (ubiquinone) 1 alpha subcomplex subunit 4 (NDUFA4, K03948): human 107984365, COXFA4, COXFA4L2
NADH dehydrogenase (ubiquinone) 1 alpha subcomplex subunit 5 (NDUFA5, K03949): human NDUFA5
NADH dehydrogenase (ubiquinone) 1 alpha subcomplex subunit 6 (NDUFA6, K03950): human NDUFA6
NADH dehydrogenase (ubiquinone) 1 alpha subcomplex subunit 7 (NDUFA7, K03951): human NDUFA7
NADH dehydrogenase (ubiquinone) 1 alpha subcomplex subunit 8 (NDUFA8, K03952): human NDUFA8
NADH dehydrogenase (ubiquinone) 1 alpha subcomplex subunit 9 (NDUFA9, K03953): human NDUFA9
NADH dehydrogenase (ubiquinone) 1 alpha subcomplex subunit 10 (NDUFA10, K03954): human NDUFA10
NADH dehydrogenase (ubiquinone) 1 alpha/beta subcomplex 1, acyl-carrier protein (NDUFAB1, K03955): human NDUFAB1; budding yeast ACP1
NADH dehydrogenase (ubiquinone) 1 alpha subcomplex subunit 11 (NDUFA11, K03956): human NDUFA11
NADH dehydrogenase (ubiquinone) 1 beta subcomplex subunit 1 (NDUFB1, K03957): human NDUFB1
NADH dehydrogenase (ubiquinone) 1 beta subcomplex subunit 2 (NDUFB2, K03958): human NDUFB2
NADH dehydrogenase (ubiquinone) 1 beta subcomplex subunit 3 (NDUFB3, K03959): human NDUFB3
NADH dehydrogenase (ubiquinone) 1 beta subcomplex subunit 4 (NDUFB4, K03960): human NDUFB4
NADH dehydrogenase (ubiquinone) 1 beta subcomplex subunit 5 (NDUFB5, K03961): human NDUFB5
NADH dehydrogenase (ubiquinone) 1 beta subcomplex subunit 6 (NDUFB6, K03962): human NDUFB6
NADH dehydrogenase (ubiquinone) 1 beta subcomplex subunit 7 (NDUFB7, K03963): human NDUFB7
NADH dehydrogenase (ubiquinone) 1 beta subcomplex subunit 8 (NDUFB8, K03964): human NDUFB8
NADH dehydrogenase (ubiquinone) 1 beta subcomplex subunit 9 (NDUFB9, K03965): human NDUFB9
NADH dehydrogenase (ubiquinone) 1 beta subcomplex subunit 10 (NDUFB10, K03966): human NDUFB10
NADH dehydrogenase (ubiquinone) 1 subunit C1 (NDUFC1, K03967): human NDUFC1
NADH dehydrogenase (ubiquinone) 1 subunit C2 (NDUFC2, K03968): human NDUFC2-KCTD14, NDUFC2
muscarinic acetylcholine receptor M1 (CHRM1, K04129): human CHRM1
muscarinic acetylcholine receptor M3 (CHRM3, K04131): human CHRM3
muscarinic acetylcholine receptor M5 (CHRM5, K04133): human CHRM5
serine/threonine-protein phosphatase 2B catalytic subunit (PPP3C, CNA, K04348) [EC 3.1.3.16]: human PPP3CA, PPP3CB, PPP3CC; budding yeast CNA1, CMP2
B-Raf proto-oncogene serine/threonine-protein kinase (BRAF, K04365) [EC 2.7.11.1]: human BRAF
RAF proto-oncogene serine/threonine-protein kinase (RAF1, K04366) [EC 2.7.11.1]: human RAF1
mitogen-activated protein kinase kinase 1 (MAP2K1, MEK1, K04368) [EC 2.7.12.2]: human MAP2K1
mitogen-activated protein kinase kinase 2 (MAP2K2, MEK2, K04369) [EC 2.7.12.2]: human MAP2K2
mitogen-activated protein kinase 1/3 (ERK, MAPK1_3, K04371) [EC 2.7.11.24]: human MAPK1, MAPK3; budding yeast FUS3, KSS1
cyclic AMP-dependent transcription factor ATF-4 (ATF4, CREB2, K04374): human ATF4
microtubule-associated protein tau (MAPT, TAU, K04380): human MAPT
interleukin 1 alpha (IL1A, K04383): human IL1A
axin 2 (AXIN2, K04385): human AXIN2
tumor necrosis factor receptor superfamily member 6 (TNFRSF6, FAS, K04390): human FAS
caspase 7 (CASP7, K04397) [EC 3.4.22.60]: human CASP7
caspase 8 (CASP8, K04398) [EC 3.4.22.61]: human CASP8
caspase 9 (CASP9, K04399) [EC 3.4.22.62]: human CASP9
mitogen-activated protein kinase kinase kinase 5 (MAP3K5, ASK1, K04426) [EC 2.7.11.25]: human MAP3K5
mitogen-activated protein kinase kinase 7 (MAP2K7, MKK7, K04431) [EC 2.7.12.2]: human MAP2K7
mitogen-activated protein kinase 8/9/10 (c-Jun N-terminal kinase) (JNK, K04440) [EC 2.7.11.24]: human MAPK8, MAPK9, MAPK10
DNA damage-inducible transcript 3 (DDIT3, CHOP, K04452): human DDIT3
RAC serine/threonine-protein kinase (AKT, K04456) [EC 2.7.11.1]: human AKT3, AKT1, AKT2
inhibitor of nuclear factor kappa-B kinase subunit alpha (IKBKA, IKKA, K04467) [EC 2.7.11.10]: human CHUK
presenilin 1 (PSEN1, PS1, K04505) [EC 3.4.23.-]: human PSEN1
interleukin 1 beta (IL1B, K04519): human IL1B
amyloid beta A4 protein (APP, K04520): human APP
beta-site APP-cleaving enzyme 1 (memapsin 2) (BACE1, K04521) [EC 3.4.23.46]: human BACE1
presenilin 2 (PSEN2, PS2, K04522) [EC 3.4.23.-]: human PSEN2
apolipoprotein E (APOE, K04524): human APOE
insulin (INS, K04526): human INS
insulin receptor (INSR, CD220, K04527) [EC 2.7.10.1]: human INSR
alpha-synuclein (SNCA, K04528): human SNCA
amyloid beta A4 precursor protein-binding family B member 1 (APBB1, FE65, K04529): human APBB1
NEDD8-activating enzyme E1 regulatory subunit (NAE1, APPBP1, K04532): human NAE1; budding yeast ULA1
low-density lipoprotein receptor-related protein 1 (alpha-2-macroglobulin receptor) (LRP1, CD91, K04550): human LRP1
metabotropic glutamate receptor 5 (GRM5, K04604): human GRM5
guanine nucleotide-binding protein G(q) subunit alpha (GNAQ, K04634): human GNAQ
frizzled (FZDN, fz3, K04690)
BH3 interacting domain death agonist (BID, K04726): human BID
transcription factor p65 (RELA, K04735): human RELA
caspase 12 (CASP12, K04741) [EC 3.4.22.-]: human CASP12
nicotinic acetylcholine receptor alpha-7 (CHRNA7, K04809): human CHRNA7, CHRFAM7A
voltage-dependent calcium channel L type alpha-1C (CACNA1C, CAV1.2, K04850): human CACNA1C
voltage-dependent calcium channel L type alpha-1D (CACNA1D, CAV1.3, K04851): human CACNA1D
voltage-dependent calcium channel L type alpha-1F (CACNA1F, CAV1.4, K04853): human CACNA1F
voltage-dependent calcium channel L type alpha-1S (CACNA1S, CAV1.1, K04857): human CACNA1S
inositol 1,4,5-triphosphate receptor type 1 (ITPR1, K04958): human ITPR1
inositol 1,4,5-triphosphate receptor type 2 (ITPR2, K04959): human ITPR2
inositol 1,4,5-triphosphate receptor type 3 (ITPR3, K04960): human ITPR3
ryanodine receptor 3 (RYR3, K04963): human RYR3
glutamate receptor ionotropic, NMDA 1 (GRIN1, K05208): human GRIN1
glutamate receptor ionotropic, NMDA 2A (GRIN2A, K05209): human GRIN2A
glutamate receptor ionotropic, NMDA 2B (GRIN2B, K05210): human GRIN2B
glutamate receptor ionotropic, NMDA 2C (GRIN2C, K05211): human GRIN2C
glutamate receptor ionotropic, NMDA 2D (GRIN2D, K05212): human GRIN2D
interleukin 6 (IL6, K05405): human IL6
macrophage colony-stimulating factor 1 (CSF1, MCSF, K05453): human CSF1
P-type Ca2+ transporter type 2A (ATP2A, K05853) [EC 7.2.2.10]: human ATP2A1, ATP2A2, ATP2A3
phosphatidylinositol phospholipase C, beta (PLCB, K05858) [EC 3.1.4.11]: human PLCB1, PLCB2, PLCB3, PLCB4
voltage-dependent anion channel protein 1 (VDAC1, K05862): human VDAC1
solute carrier family 25 (mitochondrial adenine nucleotide translocator), member 4/5/6/31 (SLC25A4S, ANT, K05863): human SLC25A4, SLC25A5, SLC25A6, SLC25A31; budding yeast PET9, AAC3, AAC1
peptidyl-prolyl isomerase D (PPID, CYPD, K05864) [EC 5.2.1.8]: human PPID; budding yeast CPR7, CPR6
disintegrin and metalloproteinase domain-containing protein 17 (ADAM17, TACE, K06059) [EC 3.4.24.86]: human ADAM17
presenilin enhancer 2 (PSENEN, PEN2, K06170): human PSENEN
nicastrin (NCSTN, K06171): human NCSTN
gamma-secretase subunit APH-1 (APH1, K06172): human APH1A, APH1B
serine/threonine-protein phosphatase 2B regulatory subunit (PPP3R, CNB, K06268): human CHP1, PPP3R1, PPP3R2, CHP2; budding yeast CNB1
26S proteasome regulatory subunit N13 (RPN13, K06691): human ADRM1; budding yeast RPN13
26S proteasome regulatory subunit N4 (PSMD9, RPN4, K06693): human PSMD9; budding yeast NAS2
disintegrin and metalloproteinase domain-containing protein 10 (ADAM10, CD156c, K06704) [EC 3.4.24.81]: human ADAM10
insulin receptor substrate 2 (IRS2, K07187): human IRS2
serine/threonine-protein kinase mTOR (MTOR, FRAP, K07203) [EC 2.7.11.1]: human MTOR; budding yeast TOR1, TOR2
inhibitor of nuclear factor kappa-B kinase subunit beta (IKBKB, IKKB, K07209) [EC 2.7.11.10]: human IKBKB
inhibitor of nuclear factor kappa-B kinase subunit gamma (IKBKG, IKKG, K07210): human IKBKG
tubulin alpha (TUBA, K07374): human TUBA1B, TUBA3E, TUBA3D, TUBA8, TUBA4A, TUBA3C, TUBA1A, TUBAL3, TUBA4B, TUBA1C; budding yeast TUB1, TUB3
tubulin beta (TUBB, K07375): human TUBB3, TUBB4A, TUBB4B, 124908013, 124908015, 124908041, TUBB, TUBB8B, TUBB8, TUBB2B, TUBB2A, TUBB1, TUBB6; budding yeast TUB2
beta-site APP-cleaving enzyme 2 (memapsin 1) (BACE2, K07747) [EC 3.4.23.45]: human BACE2
GTPase KRas (KRAS, KRAS2, K07827): human KRAS; budding yeast RAS2, RAS1
GTPase NRas (NRAS, K07828): human NRAS
NADPH oxidase 1 (NOX1, MOX1, K08008): human CYBB, NOX1, NOX3
serine/threonine-protein kinase ULK2 (ULK2, ATG1, K08269) [EC 2.7.11.1]: human ULK3, ULK1, ULK2; budding yeast ATG1
autophagy-related protein 13 (ATG13, K08331): human ATG13; budding yeast ATG13
phosphoinositide-3-kinase, regulatory subunit 4 (PIK3R4, VPS15, K08333) [EC 2.7.11.1]: human PIK3R4; budding yeast VPS15
beclin (BECN, VPS30, K08334): human BECN2, BECN1; budding yeast VPS30
3-hydroxyacyl-CoA dehydrogenase / 3-hydroxy-2-methylbutyryl-CoA dehydrogenase (HSD17B10, K08683) [EC 1.1.1.35, 1.1.1.178]: human HSD17B10
cytochrome c (CYC, K08738): human CYCS; budding yeast CYC7, CYC1
A-Raf proto-oncogene serine/threonine-protein kinase (ARAF, ARAF1, K08845) [EC 2.7.11.1]: human ARAF
serine/threonine-protein kinase/endoribonuclease IRE1 (ERN1, K08852) [EC 2.7.11.1, 3.1.26.-]: human ERN1; budding yeast IRE1
eukaryotic translation initiation factor 2-alpha kinase 3 (EIF2AK3, PERK, K08860) [EC 2.7.11.1]: human EIF2AK3
casein kinase 1, alpha (CSNK1A, K08957) [EC 2.7.11.1]: human CSNK1A1L, CSNK1A1
casein kinase 1, epsilon (CSNK1E, K08960) [EC 2.7.11.1]: human TPTEP2-CSNK1E, CSNK1E
X box-binding protein 1 (XBP1, K09027): human XBP1
cyclic AMP-dependent transcription factor ATF-6 alpha (ATF6A, K09054): human ATF6
peptidyl-prolyl isomerase F (cyclophilin D) (PPIF, K09565) [EC 5.2.1.8]: human PPIF
kinesin family member 5 (plus-end-directed kinesin ATPase) (KIF5, K10396) [EC 5.6.1.3]: human KIF5A, KIF5B, KIF5C; budding yeast SMY1
kinesin light chain (KLC, K10407): human KLC3, KLC1, KLC2, KLC4
26 proteasome complex subunit DSS1 (SHFM1, DSS1, K10881): human SEM1; budding yeast SEM1
NADH dehydrogenase (ubiquinone) 1 beta subcomplex subunit 11 (NDUFB11, K11351): human NDUFB11
NADH dehydrogenase (ubiquinone) 1 alpha subcomplex subunit 12 (NDUFA12, K11352): human NDUFA12
NADH dehydrogenase (ubiquinone) 1 alpha subcomplex subunit 13 (NDUFA13, K11353): human NDUFA13
cyclin-dependent kinase 5 activator 1 (CDK5R1, K11716): human CDK5R1
prostaglandin-endoperoxide synthase 2 (PTGS2, COX2, K11987) [EC 1.14.99.1]: human PTGS2
nitric-oxide synthase, brain (NOS1, K13240) [EC 1.14.13.39]: human NOS1
nitric-oxide synthase, inducible (NOS2, K13241) [EC 1.14.13.39]: human NOS2
solute carrier family 39 (zinc transporter), member 1/2/3 (SLC39A1_2_3, ZIP1_2_3, K14709): human SLC39A1, SLC39A3, SLC39A2; budding yeast ZRT1, ZRT2
solute carrier family 39 (zinc transporter), member 4 (SLC39A4, ZIP4, K14710): human SLC39A4
solute carrier family 39 (zinc transporter), member 5 (SLC39A5, ZIP5, K14711): human SLC39A5
solute carrier family 39 (zinc transporter), member 6 (SLC39A6, LIV1, K14712): human SLC39A6
solute carrier family 39 (zinc transporter), member 7 (SLC39A7, KE4, K14713): human SLC39A7; budding yeast YKE4
solute carrier family 39 (zinc transporter), member 8 (SLC39A8, ZIP8, K14714): human SLC39A8
solute carrier family 39 (zinc transporter), member 9 (SLC39A9, ZIP9, K14715): human SLC39A9; budding yeast ATX2
solute carrier family 39 (zinc transporter), member 10 (SLC39A10, ZIP10, K14716): human SLC39A10
solute carrier family 39 (zinc transporter), member 11 (SLC39A11, ZIP11, K14717): human SLC39A11
solute carrier family 39 (zinc transporter), member 12 (SLC39A12, ZIP12, K14718): human SLC39A12
solute carrier family 39 (zinc transporter), member 13 (SLC39A13, ZIP13, K14719): human SLC39A13
solute carrier family 39 (zinc transporter), member 14 (SLC39A14, ZIP14, K14720): human SLC39A14
voltage-dependent anion channel protein 2 (VDAC2, K15040): human VDAC2; budding yeast POR2, POR1
voltage-dependent anion channel protein 3 (VDAC3, K15041): human VDAC3
insulin receptor substrate 1 (IRS1, K16172): human IRS1
eukaryotic translation initiation factor 2-alpha kinase 2 (EIF2AK2, K16195) [EC 2.7.11.1]: human EIF2AK2
insulin receptor substrate 3 (IRS3, K17445)
insulin receptor substrate 4 (IRS4, K17446): human IRS4
RB1-inducible coiled-coil protein 1 (RB1CC1, K17589): human RB1CC1
beclin 1-associated autophagy-related key regulator (ATG14L, ATG14, K17889): human ATG14
autophagy-related protein 2 (ATG2, K17906): human ATG2A, ATG2B; budding yeast ATG2
autophagy-related protein 18 (WIPI1_2, ATG18, K17908): human WIPI2, WIPI1; budding yeast ATG18, ATG21
activating molecule in BECN1-regulated autophagy protein 1 (AMBRA1, K17985): human AMBRA1
receptor for advanced glycosylation end products (AGER, RAGE, K19722): human AGER
autophagy-related protein 101 (ATG101, K19730): human ATG101
reticulon-4 (RTN4, K20720): human RTN4
reticulon-3 (RTN3, K20723): human RTN3
calcium uniporter protein, mitochondrial (MCU, K20858): human MCU
nuclear receptor-binding factor 2 (NRBF2, K21246): human NRBF2
serine/threonine-protein kinase ULK1 (ULK1, K21357) [EC 2.7.11.1]: human ULK1
natural resistance-associated macrophage protein 2 (SLC11A2, DMT1, K21398): human SLC11A2
NADPH oxidase 2 (CYBB, NOX2, K21421) [EC 1.-.-.-]: human CYBB
NADPH oxidase 4 (NOX4, RENOX, K21423) [EC 1.6.3.-]: human NOX4

[Compounds]
Hydrogen peroxide (C00027)
Zinc cation (C00038)
Copper (C00070)
Calcium cation (C00076)
Nitric oxide (C00533)
Superoxide (C00704)
D-myo-Inositol 1,4,5-trisphosphate (C01245)
Hg (C01319)
1-Phosphatidyl-1D-myo-inositol 3-phosphate (C04549)
Phosphatidylinositol-3,4,5-trisphosphate (C05981)
Fe2+ (C14818)
Amyloid beta protein 40 (C16514)
Amyloid beta protein 42 (C16515)
Peroxynitrite (C16845)
Manganese(2+) (C19610)
[Protein]-N(epsilon)-(carboxymethyl)lysine (C21011)
[Protein]-N(epsilon)-(carboxyethyl)lysine (C21012)
[Protein]-pyrraline (C21013)
[Protein]-pentosidine (C21014)

[Network elements (human)]
Mutation-caused aberrant Abeta to AGE-RAGE signaling pathway (N00996)
Mutation-caused aberrant Abeta to electron transfer in Complex I (N00997)
Mutation-caused aberrant Abeta to electron transfer in Complex IV (N00999)
Mutation-caused aberrant Abeta to mAchR-Ca2+ -apoptotic pathway (N01001)
Mutation-caused aberrant Abeta to mGluR5-Ca2+ -apoptotic pathway (N01002)
Mutation-caused aberrant Abeta to transport of calcium (N01003)
Mutation-caused aberrant Abeta to VGCC-Ca2+ -apoptotic pathway (N01004)
Mutation-caused aberrant Abeta to crosstalk between extrinsic and intrinsic apoptotic pathways (N01005)
Mutation-caused aberrant Abeta to VGCC-Ca2+ -apoptotic pathway (N01006)
Mutation-caused aberrant PSEN to mGluR5-Ca2+ -apoptotic pathway (N01007)
Mutation-caused aberrant PSEN1 to mGluR5-Ca2+ -apoptotic pathway (N01008)
Mutation-caused aberrant PSEN1 to PERK-ATF4 signaling pathway (N01010)
Mutation-caused aberrant PSEN1 to IRE1a-XBP1 signaling pathway (N01012)
Mutation-caused aberrant Abeta to IRE1a-JNK signaling pathway (N01014)
Mutation-caused aberrant PSEN1 to ATF6-mediated transcription (N01016)
Mutation-caused aberrant PSEN1 to anterograde axonal transport (N01017)
Mutation-caused aberrant Abeta to anterograde axonal transport (N01018)
Mutation-caused aberrant Abeta to 26S proteasome-mediated protein degradation (N01060)
Manganese to electron transfer in Complex II (N01402)
Zn to anterograde axonal transport (N01403)
Iron to anterograde axonal transport (N01414)
Mercury to NEP-mediated Abeta degradation (N01416)

[Diseases]
Alzheimer disease (H00056)

[Related pathways]
Oxidative phosphorylation (map00190)
Proteasome (map03050)
Calcium signaling pathway (map04020)
Autophagy - animal (map04140)
Protein processing in endoplasmic reticulum (map04141)
Apoptosis (map04210)
Wnt signaling pathway (map04310)
Insulin signaling pathway (map04910)
AGE-RAGE signaling pathway in diabetic complications (map04933)

[References]
Dickson DW. Apoptotic mechanisms in Alzheimer neurofibrillary degeneration: cause or effect? J Clin Invest 114:23-7 (2004) doi:10.1172/JCI22317
Takuma K et al. Mitochondrial dysfunction, endoplasmic reticulum stress, and apoptosis in Alzheimer's disease. J Pharmacol Sci 97:312-6 (2005) doi:10.1254/jphs.CPJ04006X
Bezprozvanny I and Mattson MP. Neuronal calcium mishandling and the pathogenesis of Alzheimer's disease. Trends Neurosci 31:454-63 (2008) doi:10.1016/j.tins.2008.06.005
Holscher C. Possible causes of Alzheimer's disease: amyloid fragments, free radicals, and calcium homeostasis. Neurobiol Dis 5:129-41 (1998) PMID:9848086
Bojarski L et al. Calcium dysregulation in Alzheimer's disease. Neurochem Int 52:621-33 (2008) doi:10.1016/j.neuint.2007.10.002
Kondratskyi A et al. Ion channels in the regulation of apoptosis. Biochim Biophys Acta 1848:2532-46 (2015) doi:10.1016/j.bbamem.2014.10.030
Popugaeva E et al. Dysregulation of Intracellular Calcium Signaling in Alzheimer's Disease. Antioxid Redox Signal 29:1176-1188 (2018) doi:10.1089/ars.2018.7506
Tan Y et al. Calcium channel blockers and Alzheimer's disease. Neural Regen Res 7:137-40 (2012) doi:10.3969/j.issn.1673-5374.2012.02.010
Small DH et al. Alzheimer's disease and Abeta toxicity: from top to bottom. Nat Rev Neurosci 2:595-8 (2001) doi:10.1038/35086072
Parihar MS and Hemnani T. Alzheimer's disease pathogenesis and therapeutic interventions. J Clin Neurosci 11:456-67 (2004) doi:10.1016/j.jocn.2003.12.007
Cowburn RF et al. Presenilin-mediated signal transduction. Physiol Behav 92:93-7 (2007) doi:10.1016/j.physbeh.2007.05.053
Honarnejad K and Herms J. Presenilins: role in calcium homeostasis. Int J Biochem Cell Biol 44:1983-6 (2012) doi:10.1016/j.biocel.2012.07.019
Supnet C and Bezprozvanny I. Presenilins function in ER calcium leak and Alzheimer's disease pathogenesis. Cell Calcium 50:303-9 (2011) doi:10.1016/j.ceca.2011.05.013
Hauptmann S et al. Mitochondrial dysfunction in sporadic and genetic Alzheimer's disease. Exp Gerontol 41:668-73 (2006) doi:10.1016/j.exger.2006.03.012
Chen Y et al. APP-BP1 mediates APP-induced apoptosis and DNA synthesis and is increased in Alzheimer's disease brain. J Cell Biol 163:27-33 (2003) doi:10.1083/jcb.200304003
Eckert A et al. March separate, strike together--role of phosphorylated TAU in mitochondrial dysfunction in Alzheimer's disease. Biochim Biophys Acta 1842:1258-66 (2014) doi:10.1016/j.bbadis.2013.08.013
Strickland MR and Holtzman DM. Dr. Jekyll and Mr. Hyde: ApoE explains opposing effects of neuronal LRP1. J Clin Invest 129:969-971 (2019) doi:10.1172/JCI127578
Ivins KJ et al. Neuronal apoptosis induced by beta-amyloid is mediated by caspase-8. Neurobiol Dis 6:440-9 (1999) doi:10.1006/nbdi.1999.0268
Sushma and Mondal AC. Role of GPCR signaling and calcium dysregulation in Alzheimer's disease. Mol Cell Neurosci 101:103414 (2019) doi:10.1016/j.mcn.2019.103414
Sanz-Blasco S et al. Mitochondrial Ca2+ overload underlies Abeta oligomers neurotoxicity providing an unexpected mechanism of neuroprotection by NSAIDs. PLoS One 3:e2718 (2008) doi:10.1371/journal.pone.0002718
Mattson MP. ER calcium and Alzheimer's disease: in a state of flux. Sci Signal 3:pe10 (2010) doi:10.1126/scisignal.3114pe10
Lee SY et al. PS2 mutation increases neuronal cell vulnerability to neurotoxicants through activation of caspase-3 by enhancing of ryanodine receptor-mediated calcium release. FASEB J 20:151-3 (2006) doi:10.1096/fj.05-4017fje;1
Katayama T et al. Disturbed activation of endoplasmic reticulum stress transducers by familial Alzheimer's disease-linked presenilin-1 mutations. J Biol Chem 276:43446-54 (2001) doi:10.1074/jbc.M104096200
Lane-Donovan C and Herz J. ApoE, ApoE Receptors, and the Synapse in Alzheimer's Disease. Trends Endocrinol Metab 28:273-284 (2017) doi:10.1016/j.tem.2016.12.001
Wasser CR and Herz J. Reelin: Neurodevelopmental Architect and Homeostatic Regulator of Excitatory Synapses. J Biol Chem 292:1330-1338 (2017) doi:10.1074/jbc.R116.766782
Lilja AM et al. Functional interactions of fibrillar and oligomeric amyloid-beta with alpha7 nicotinic receptors in Alzheimer's disease. J Alzheimers Dis 23:335-47 (2011) doi:10.3233/JAD-2010-101242
Anastasio TJ. Computational identification of potential multitarget treatments for ameliorating the adverse effects of amyloid-beta on synaptic plasticity. Front Pharmacol 5:85 (2014) doi:10.3389/fphar.2014.00085
Vargas LM et al. Amyloid-beta oligomers synaptotoxicity: The emerging role of EphA4/c-Abl signaling in Alzheimer's disease. Biochim Biophys Acta Mol Basis Dis 1864:1148-1159 (2018) doi:10.1016/j.bbadis.2018.01.023
Tu S et al. Oligomeric Abeta-induced synaptic dysfunction in Alzheimer's disease. Mol Neurodegener 9:48 (2014) doi:10.1186/1750-1326-9-48
Palomer E et al. Wnt Signaling Deregulation in the Aging and Alzheimer's Brain. Front Cell Neurosci 13:227 (2019) doi:10.3389/fncel.2019.00227
Vallee A and Lecarpentier Y. Alzheimer Disease: Crosstalk between the Canonical Wnt/Beta-Catenin Pathway and PPARs Alpha and Gamma. Front Neurosci 10:459 (2016) doi:10.3389/fnins.2016.00459
Origlia N et al. MAPK, beta-amyloid and synaptic dysfunction: the role of RAGE. Expert Rev Neurother 9:1635-45 (2009) doi:10.1586/ern.09.107
Srikanth V et al. Advanced glycation endproducts and their receptor RAGE in Alzheimer's disease. Neurobiol Aging 32:763-77 (2011) doi:10.1016/j.neurobiolaging.2009.04.016
Pigino G et al. Alzheimer's presenilin 1 mutations impair kinesin-based axonal transport. J Neurosci 23:4499-508 (2003) doi:10.1523/JNEUROSCI.23-11-04499.2003
Roy S et al. Axonal transport defects: a common theme in neurodegenerative diseases. Acta Neuropathol 109:5-13 (2005) doi:10.1007/s00401-004-0952-x
Ferreira ST et al. Soluble amyloid-beta oligomers as synaptotoxins leading to cognitive impairment in Alzheimer's disease. Front Cell Neurosci 9:191 (2015) doi:10.3389/fncel.2015.00191
De Felice FG et al. How does brain insulin resistance develop in Alzheimer's disease? Alzheimers Dement 10:S26-32 (2014) doi:10.1016/j.jalz.2013.12.004
Bedse G et al. Aberrant insulin signaling in Alzheimer's disease: current knowledge. Front Neurosci 9:204 (2015) doi:10.3389/fnins.2015.00204
Funderburk SF et al. Cell "self-eating" (autophagy) mechanism in Alzheimer's disease. Mt Sinai J Med 77:59-68 (2010) doi:10.1002/msj.20161
PubMed ids linked to this entry: 10527810, 11484003, 11551913, 12805290, 14557245, 15177383, 15232608, 15645263, 15750290, 16394273, 16677790, 17568632, 18035450, 18648507, 18675468, 19464758, 19903023, 20101724, 20332425, 21116052, 21663966, 22842534, 24051203, 24529521, 24847263, 25394486, 25450339, 25767489, 26074767, 26136647, 27807401, 27994051, 28057414, 29378302, 29890840, 30741722, 31191253, 31655116, 9848086
